CTP biosynthesis via de novo pathway in Haemophilus influenzae (strain ATCC 51907 / DSM 11121 / KW20 / Rd)

Class: Pyrimidine metabolism

Sub-pathway: UDP from UMP (UMPK route)
Step 1 of 1: Uridylate kinase, gene pyrH (HI_1065), UniProt P43890, EC 2.7.4.22
  UMP + ATP = UDP + ADP [RHEA:24400]
  Regulation: Allosterically activated by GTP. Inhibited by UTP.
  Location: Cytoplasm
  Function: Catalyzes the reversible phosphorylation of UMP to UDP.

Sub-pathway: CTP from UDP
Step 2 of 2: CTP synthase, gene pyrG (HI_1077), UniProt P44341, EC 6.3.4.2
  UTP + L-glutamine + ATP + H2O = CTP + L-glutamate + ADP + phosphate + 2 H(+) [RHEA:26426]
  L-glutamine + H2O = L-glutamate + NH4(+) [RHEA:15889]
  UTP + NH4(+) + ATP = CTP + ADP + phosphate + 2 H(+) [RHEA:16597]
  Regulation: Allosterically activated by GTP, when glutamine is the substrate; GTP has no effect on the reaction when ammonia is the substrate. The allosteric effector GTP functions by stabilizing the protein conformation that binds the tetrahedral intermediate(s) formed during glutamine hydrolysis. Inhibited by the product CTP, via allosteric rather than competitive inhibition.
  Function: Catalyzes the ATP-dependent amination of UTP to CTP with either L-glutamine or ammonia as the source of nitrogen. Regulates intracellular CTP levels through interactions with the four ribonucleotide triphosphates.
  Evidence for the pathway: by sequence model
